Identification of Candidate Genes Related to Synovial Macrophages in Rheumatoid Arthritis by Bioinformatics Analysis
Identification of Candidate Genes Related to Synovial Macrophages in Rheumatoid Arthritis by Bioinformatics Analysis. Jia Xu, et al. Int J Gen Med. 2021;14:7687-7697. PMC8575484, F3

(A) Kyoto Encyclopedia of Genes and Genomes (KEGG) pathways of DEGs. Select significant enrichment pathways with P < 0.05. (B) The details of the important signaling pathways—PI3K/AKT pathway was presented.

Automatic matches of the figure's words to Homo sapiens gene names (unchecked): BAD, PEPC, MAL
